mettl3 (ZFIN:ZDB-GENE-030131-9498)
Organism: Danio rerio
Type: Gene Ontology causal activity model

Annotated activities:
- mettl3 has mRNA (2'-O-methyladenosine-N6-)-methyltransferase activity [mutant phenotype: PMID 29196300]
- mettl3 has mRNA m(6)A methyltransferase activity [mutant phenotype: PMID 28869969]
- mettl3 acts causally upstream of or within oocyte maturation [mutant phenotype: PMID 29196300]
- mettl3 acts causally upstream of or within Notch signaling pathway (part of arterial endothelial cell fate commitment) [mutant phenotype: PMID 28869969]
- mettl3 acts causally upstream of or within negative regulation of Notch signaling pathway [mutant phenotype: PMID 28869969]
- mettl3 acts causally upstream of or within regulation of mRNA modification [mutant phenotype: PMID 28869969]
- mettl3 acts causally upstream of or within flagellated sperm motility [mutant phenotype: PMID 29196300]
- mettl3 acts causally upstream of or within hematopoietic stem cell proliferation [mutant phenotype: PMID 28869969]
- mettl3 acts causally upstream of or within regulation of apoptotic process [genetic interaction: PMID 24407421]
- mettl3 acts causally upstream of or within sex determination [mutant phenotype: PMID 29196300]
Other statements:
- mRNA (2'-O-methyladenosine-N6-)-methyltransferase activity